SDS22 (SGD:S000001676)
GO-CAM causal activity model. Organism: Saccharomyces cerevisiae S288C.

Annotated activities:
- SDS22 acts in maintenance of protein location in nucleus [mutant phenotype: PMID 11801737]
- SDS22 acts in chromosome segregation [mutant phenotype: PMID 11801737]
- SDS22 has protein phosphatase activator activity [genetic interaction: PMID 11801737]
- SDS22 has protein serine/threonine phosphatase inhibitor activity [genetic interaction: PMID 17142459]
Other statements:
- SDS22 (located in cytoplasm) [high throughput direct assay: PMID 11914276]
- SDS22 (located in nucleus) [high throughput direct assay: PMID 11914276]
- SDS22 (part of protein phosphatase type 1 complex) [direct assay: PMID 10775415]